A lipid-related gene of Arabidopsis thaliana (LIPID MAPS Proteome Database).

Summary: Encodes a sphingosine kinase, also has enzyme activity towards other plant long-chain sphingoid bases. Involved in guard cell ABA signalling and seed germination.
GO function: NAD+ kinase activity (IEA); diacylglycerol kinase activity (IEA)
GO process: protein kinase C-activating G-protein coupled receptor signaling pathway (IEA)
Domains: ATP-NAD kinase-like domain; Diacylglycerol kinase, catalytic domain

This is SPHK1, sphingosine kinase 1 (Arabidopsis thaliana).